# Bcav_0107 - Micrococcineae

Organism: Micrococcineae
Source: RegPrecise 3
Regulator type: Transcription factor
Genomes: Clavibacter michiganensis subsp. michiganensis NCPPB 382 (2 genes); Beutenbergia cavernae DSM 12333 (2 genes)
Most common sites: TTGTTCGCATAGAATGCGAACAT, TTGTTCTAGTAGAATACGAACAT

Regulated gene orthologs, most conserved first:
- Bcav_0107 (Transcriptional regulator, GntR family): 2 of 2 genomes (CMM_2354, Bcav_0107)
- SCO3813 (integral membrane protein): 2 of 2 genomes (CMM_2353, Bcav_0108)

Biological process: Multidrug efflux
Regulator family: GntR/Others
